ADSS2 (Homo sapiens): relations recorded in PathBank
Pathway Commons derived these pairs by rule from the database's reactions. Any PMIDs belong to those reactions, and may not test the pair.

ADSS2 catalyses a step that follows the step catalysed by GOT2.
ADSS2 catalyses a step that precedes the step catalysed by GOT2.